SEN54 (SGD:S000006004)
GO-CAM causal activity model. Organism: Saccharomyces cerevisiae S288C.

Annotated activities:
- SEN54 acts in tRNA-type intron splice site recognition and cleavage [PMID 9200603]
Other statements:
- SEN54 (contributes to tRNA-intron lyase activity) [PMID 9200603]
- SEN54 (located in mitochondrial outer membrane) [PMID 12925762]
- SEN54 (located in mitochondrion) [PMID 16823961]
- SEN54 (part of tRNA-intron endonuclease complex) [PMID 9200603]